Operon: cytR
Species: Escherichia coli K-12 MG1655
Database: RegulonDB 14.5
Location: 4123431-4124456, reverse strand
Promoter sequences: the transcription start is the capital letter

Genes in order:
1. cytR (b3934): CytR

Transcription units:
- cytR, from promoter cytRp (sigma70), start -53 from cytR, sequence cacacttttcatgaaaattctgtaaccgttttcacgcgctatctgctaaaaatgttgccgAtgtgaagtaaacatggatgt; activated by CRP-cyclic-AMP; repressed by CytR, CRP-cyclic-AMP. Weak evidence, PMID 9155036, 2162467, 20000490, 2170326, 1962841, 8969182, 9466254, 1328649, 1649947, 1327747, 10347150, 12391883, 1715855, 10766824.
